CFLAR
Organism: Homo sapiens
Identifier: O15519
Protein name: CASP8 and FADD-like apoptosis regulator

Regulation collected from pathway and interaction resources:
1. ITCH (E3 ubiquitin-protein ligase Itchy homolog) inhibits CFLAR [ACSN, BioGRID, KEGG, SIGNOR, SPIKE; PMID 16469705, 19090833, 30736843, 18786561]
2. RAF1 (RAF proto-oncogene serine/threonine-protein kinase) acts on CFLAR [BioGRID, HPRD, Lit-BM-17, PhosphoPoint, SPIKE; PMID 16537561, 10837247, 21988832, 16189514]
3. RIPK1 (Receptor-interacting serine/threonine-protein kinase 1) acts on CFLAR [HINT, HPRD, InnateDB, NetPath, PhosphoPoint, Wang; PMID 11002417, 17047155, 10837247, 12887920]
4. NFKB1 (Nuclear factor NF-kappa-B p105 subunit) acts on CFLAR [ACSN, CancerCellMap, HPRD, InnateDB, NetPath; PMID 11359904, 15367674, 13679070]
5. BIRC2 (Baculoviral IAP repeat-containing protein 2) inhibits CFLAR [NetPath, SIGNOR, Wang; PMID 12887920, 22345097]
6. MYC (Myc proto-oncogene protein) inhibits CFLAR [ACSN, Wang; PMID 11359904, 15367674]
7. RIPK2 (Receptor-interacting serine/threonine-protein kinase 2) acts on CFLAR [HPRD, InnateDB, PhosphoPoint, SPIKE; PMID 9575181, 16189514]
8. STUB1 (E3 ubiquitin-protein ligase CHIP) inhibits CFLAR [Lit-BM-17, SIGNOR; PMID 23256568, 25036637]
9. AKT1 (RAC-alpha serine/threonine-protein kinase) inhibits CFLAR [PhosphoSite, SIGNOR, iPTMnet; PMID 19339247]
10. AR (Androgen receptor) activates CFLAR [SPIKE; PMID 15731171]
11. ATM (Serine-protein kinase ATM) inhibits CFLAR [SPIKE; PMID 17932249]
12. CBL (E3 ubiquitin-protein ligase CBL) inhibits CFLAR [SIGNOR; PMID 19597496]
13. IKBKB (Inhibitor of nuclear factor kappa-B kinase subunit beta) acts on CFLAR [HPRD, PhosphoPoint; PMID 11002417]
14. MAPK14 (Mitogen-activated protein kinase 14) activates CFLAR [SIGNOR; PMID 19597496]
15. MAPK8 (Mitogen-activated protein kinase 8) inhibits CFLAR [SPIKE; PMID 18471544]
16. PRKCA (Protein kinase C alpha type) activates CFLAR [PhosphoSite, SIGNOR, iPTMnet; PMID 19343040]
17. PRKCB (Protein kinase C beta type) activates CFLAR [PhosphoSite, SIGNOR, iPTMnet; PMID 19343040]
18. Signalling regulators without a cited paper, each inhibits CFLAR: BIRC3, MAX [Wang]
19. Signalling regulators without a cited paper, each activates CFLAR: DDB2, PAWR, PIK3CG, TP53 [Wang]
20. NFKB1 complex induces transcription of CFLAR [ExTRI, GOA, TRRUST; PMID 15723831, 15750764, 15986355, 16052516, 17070520, 17299038, 18073330, 18222423, 18812519, 19343319, 20203265, 24566868]
21. NFKB1+NFKB2 complex induces transcription of CFLAR [ExTRI, GOA, TRRUST; PMID 15723831, 15750764, 15986355, 16052516, 17070520, 17299038, 18073330, 18222423, 18812519, 19343319, 20203265, 24566868]
22. NFKB1+REL complex induces transcription of CFLAR [ExTRI, GOA, TRRUST; PMID 15723831, 15750764, 15986355, 16052516, 17070520, 17299038, 18073330, 18222423, 18812519, 19343319, 20203265, 24566868]
23. NFKB1+RELA complex induces transcription of CFLAR [ExTRI, GOA, TRRUST; PMID 15723831, 15750764, 15986355, 16052516, 17070520, 17299038, 18073330, 18222423, 18812519, 19343319, 20203265, 24566868]
24. NFKB1+RELB complex induces transcription of CFLAR [ExTRI, GOA, TRRUST; PMID 15723831, 15750764, 15986355, 16052516, 17070520, 17299038, 18073330, 18222423, 18812519, 19343319, 20203265, 24566868]
25. NFKB2 complex induces transcription of CFLAR [ExTRI, GOA, TRRUST; PMID 15723831, 15750764, 15986355, 16052516, 17070520, 17299038, 18073330, 18222423, 18812519, 19343319, 20203265, 24566868]
26. NFKB2+REL complex induces transcription of CFLAR [ExTRI, GOA, TRRUST; PMID 15723831, 15750764, 15986355, 16052516, 17070520, 17299038, 18073330, 18222423, 18812519, 19343319, 20203265, 24566868]
27. NFKB2+RELA complex induces transcription of CFLAR [ExTRI, GOA, TRRUST; PMID 15723831, 15750764, 15986355, 16052516, 17070520, 17299038, 18073330, 18222423, 18812519, 19343319, 20203265, 24566868]
28. NFKB2+RELB complex induces transcription of CFLAR [ExTRI, GOA, TRRUST; PMID 15723831, 15750764, 15986355, 16052516, 17070520, 17299038, 18073330, 18222423, 18812519, 19343319, 20203265, 24566868]
29. REL complex induces transcription of CFLAR [ExTRI, GOA, TRRUST; PMID 15723831, 15750764, 15986355, 16052516, 17070520, 17299038, 18073330, 18222423, 18812519, 19343319, 20203265, 24566868]
30. RELA complex induces transcription of CFLAR [ExTRI, GOA, TRRUST; PMID 15723831, 15750764, 15986355, 16052516, 17070520, 17299038, 18073330, 18222423, 18812519, 19343319, 20203265, 24566868]
31. RELA+RELB complex induces transcription of CFLAR [ExTRI, GOA, TRRUST; PMID 15723831, 15750764, 15986355, 16052516, 17070520, 17299038, 18073330, 18222423, 18812519, 19343319, 20203265, 24566868]
32. RELB complex induces transcription of CFLAR [ExTRI, GOA, TRRUST; PMID 15723831, 15750764, 15986355, 16052516, 17070520, 17299038, 18073330, 18222423, 18812519, 19343319, 20203265, 24566868]
33. REL+RELA complex induces transcription of CFLAR [ExTRI, GOA, TRRUST; PMID 15723831, 15750764, 15986355, 16052516, 17070520, 17299038, 18073330, 18222423, 18812519, 19343319, 20203265, 24566868]
34. REL+RELB complex induces transcription of CFLAR [ExTRI, GOA, TRRUST; PMID 15723831, 15750764, 15986355, 16052516, 17070520, 17299038, 18073330, 18222423, 18812519, 19343319, 20203265, 24566868]
35. NFKB1 (Nuclear factor NF-kappa-B p105 subunit) activates (majority of sources) or inhibits CFLAR [ENCODE-proximal, ExTRI, JASPAR, KEGG, ReMap, TRRUST, DoRothEA confidence A; PMID 15723831, 15750764, 15986355, 18222423, 18987666, 19343319]
36. RELA (Transcription factor p65) activates (majority of sources) or inhibits CFLAR [GOA, KEGG, ReMap, TRRUST, DoRothEA confidence A; PMID 15723831, 15986355, 18073330, 18222423, 19343319]
37. MYC (Myc proto-oncogene protein) represses transcription of CFLAR [ExTRI, GEREDB, IntAct, TRRUST, DoRothEA confidence A; PMID 11896589, 15367674, 20348907, 22266862]
38. AR (Androgen receptor) induces transcription of CFLAR [ExTRI, HTRIdb, TFactS; PMID 15731171, 16720717, 20610535]
39. ATM (Serine-protein kinase ATM) activates (majority of sources) or inhibits CFLAR [TRRUST; PMID 19351839, 20876284]
40. FOS (Protein c-Fos) represses transcription of CFLAR [ExTRI, NTNU.Curated, PAZAR, DoRothEA confidence D; PMID 17332355, 17909052]
41. HDAC9 (Histone deacetylase 9) inhibits (majority of sources) or activates CFLAR [TRRUST; PMID 15540114, 20087862]
42. JUN (Transcription factor Jun) represses transcription of CFLAR [ExTRI, NTNU.Curated; PMID 17070520, 17332355]
43. CEBPA (CCAAT/enhancer-binding protein alpha) induces transcription of CFLAR [ExTRI, NTNU.Curated, PAZAR, TFactS, DoRothEA confidence D; PMID 18987666]
44. DEDD (Death effector domain-containing protein) regulates transcription of CFLAR [TRRUST; PMID 17193921]
45. FOXO1 (Forkhead box protein O1) represses transcription of CFLAR [TFactS; PMID 15632117]
46. FOXO3 (Forkhead box protein O3) induces transcription of CFLAR [ExTRI, NTNU.Curated; PMID 18391984]
47. FOXP3 (Forkhead box protein P3) regulates transcription of CFLAR [HTRIdb; PMID 20554955]
48. IRF8 (Interferon regulatory factor 8) induces transcription of CFLAR [JASPAR, TRRUST, DoRothEA confidence C; PMID 19155307]
49. PPARG (Peroxisome proliferator-activated receptor gamma) represses transcription of CFLAR [GEREDB, TRRUST, DoRothEA confidence D; PMID 17172826]
50. RUNX3 (Runt-related transcription factor 3) represses transcription of CFLAR [JASPAR, SIGNOR, TRRUST, DoRothEA confidence A; PMID 17956589]
51. SIRT1 (NAD-dependent protein deacetylase sirtuin-1) induces transcription of CFLAR [TRRUST; PMID 22483777]
52. STAT3 (Signal transducer and activator of transcription 3) induces transcription of CFLAR [TRRUST, DoRothEA confidence D; PMID 18222423]
53. Transcription factors without a cited paper, each regulates transcription of CFLAR: IRF4 [IntAct, JASPAR, ReMap, DoRothEA confidence B]; TP53 [HOCOMOCO, RegNetwork, TRED, DoRothEA confidence C]
54. hsa-miR-512-3p targets the mRNA of CFLAR [miRDeathDB, miRecords, ncRDeathDB; PMID 20372864]
55. Small molecules without a cited paper, each acts on CFLAR: 2375, 25102847 [CancerDrugsDB]
56. Phosphorylation at Ser193 by PRKCB [PhosphoSite, SIGNOR; PMID 19343040]; PRKCA [PhosphoSite, SIGNOR; PMID 19343040]
57. Phosphorylation at Ser273 by AKT1 [PhosphoSite, SIGNOR; PMID 19339247]
58. Binding partners, no direction known: BCL2L1 [HINT, HPRD, MPPI, SPIKE; PMID 10197438, 9326610, 16189514]; CASP3 [CancerCellMap, HPRD, Lit-BM-17, NetPath, SPIKE; PMID 9208847, 9326610, 16189514]; CFLAR [BioGRID, HINT, NetPath; PMID 29374180, 38710704, 9228018, 12887920, 13679070, 9208847]; DEDD [HINT, HPRD, InnateDB, SPIKE; PMID 11965497, 17193921, 11741985, 16189514]; DEDD2 [HINT, HPRD; PMID 11741985, 11965497]; FAS [InnateDB, Wang; PMID 15993755]; MAP2K4 [HPRD, SPIKE; PMID 17110930]; MAP2K7 [HPRD, SPIKE; PMID 17110930]; TNFRSF10B [HPRD, SPIKE; PMID 11193041, 16189514]; TRAF1 [CancerCellMap, HPRD, HuRI, IntAct, NetPath, SPIKE; PMID 9208847, 25416956, 32296183, 12887920, 16713569]; TRAF2 [CancerCellMap, HPRD, InnateDB, NetPath, SPIKE; PMID 9208847, 15024054, 12887920, 16713569]

Intercellular roles and location: intracellular
NetPath pathways: Tumor necrosis factor (TNF) alpha